Organism: Bacteroides thetaiotaomicron (strain ATCC 29148 / DSM 2079 / JCM 5827 / CCUG 10774 / NCTC 10582 / VPI-5482 / E50)

Sub-pathway: 5-amino-1-(5-phospho-D-ribosyl)imidazole-4-carboxamide from 5-amino-1-(5-phospho-D-ribosyl)imidazole-4-carboxylate
Step 1 of 2: Phosphoribosylaminoimidazole-succinocarboxamide synthase, gene purC (BT_4217), UniProt Q8A004, EC 6.3.2.6
  5-amino-1-(5-phospho-D-ribosyl)imidazole-4-carboxylate + L-aspartate + ATP = (2S)-2-[5-amino-1-(5-phospho-beta-D-ribosyl)imidazole-4-carboxamido]succinate + ADP + phosphate + 2 H(+) [RHEA:22628]
  Evidence for the pathway: by sequence model

Sub-pathway: 5-formamido-1-(5-phospho-D-ribosyl)imidazole-4-carboxamide from 5-amino-1-(5-phospho-D-ribosyl)imidazole-4-carboxamide (10-formyl THF route)
Step 1 of 1: Bifunctional purine biosynthesis protein PurH, gene purH (BT_3812), UniProt Q8A155, EC 2.1.2.3, 3.5.4.10
  (6R)-10-formyltetrahydrofolate + 5-amino-1-(5-phospho-beta-D-ribosyl)imidazole-4-carboxamide = 5-formamido-1-(5-phospho-D-ribosyl)imidazole-4-carboxamide + (6S)-5,6,7,8-tetrahydrofolate [RHEA:22192]
  IMP + H2O = 5-formamido-1-(5-phospho-D-ribosyl)imidazole-4-carboxamide [RHEA:18445]
  Evidence for the pathway: by sequence model

Sub-pathway: IMP from 5-formamido-1-(5-phospho-D-ribosyl)imidazole-4-carboxamide
Step 1 of 1: Bifunctional purine biosynthesis protein PurH, gene purH (BT_3812), UniProt Q8A155, EC 2.1.2.3, 3.5.4.10
  (6R)-10-formyltetrahydrofolate + 5-amino-1-(5-phospho-beta-D-ribosyl)imidazole-4-carboxamide = 5-formamido-1-(5-phospho-D-ribosyl)imidazole-4-carboxamide + (6S)-5,6,7,8-tetrahydrofolate [RHEA:22192]
  IMP + H2O = 5-formamido-1-(5-phospho-D-ribosyl)imidazole-4-carboxamide [RHEA:18445]
  Evidence for the pathway: by sequence model

Sub-pathway: N(2)-formyl-N(1)-(5-phospho-D-ribosyl)glycinamide from N(1)-(5-phospho-D-ribosyl)glycinamide (formate route)
Step 1 of 1: Formate-dependent phosphoribosylglycinamide formyltransferase, gene purT (BT_0704), UniProt Q8A9W1, EC 6.3.1.21
  N(1)-(5-phospho-beta-D-ribosyl)glycinamide + formate + ATP => N(2)-formyl-N(1)-(5-phospho-beta-D-ribosyl)glycinamide + ADP + phosphate + H(+) [RHEA:24829]
  Function: Involved in the de novo purine biosynthesis. Catalyzes the transfer of formate to 5-phospho-ribosyl-glycinamide (GAR), producing 5-phospho-ribosyl-N-formylglycinamide (FGAR). Formate is provided by PurU via hydrolysis of 10-formyl-tetrahydrofolate.
  Evidence for the pathway: by sequence model

Pathway: IMP biosynthesis via de novo pathway (purine metabolism) in Bacteroides thetaiotaomicron (strain ATCC 29148 / DSM 2079 / JCM 5827 / CCUG 10774 / NCTC 10582 / VPI-5482 / E50).
